Organisms with evidence: Dalbergia cochinchinensis
Source: MetaCyc

Reaction steps:
1. unknown isoflavone => dalcochinin-8'-O-β-glucoside
   no enzyme is linked to this step in the database
2. dalcochinin-8'-O-β-glucoside + H2O => dalcochinin + D-glucopyranose (EC 3.2.1.-)
   enzyme: dalcochinase [Dalbergia cochinchinensis], encoded by BGLU1 (Q9SPK3); inhibited by p-chloromercuribenzoate, D-glucono-1,5-lactone, mercuric chloride

Genes (1): BGLU1

Pathway name: dalcochinin biosynthesis

Identifier: PWY-5821
Synonyms: dalcochinin glucoside hydrolysis; dalbergia isoflavonoid β-glucoside hydrolysis
Pathway class: Isoflavonoid Biosynthesis
Linked pathways: unknown isoflavone -> flavonoid biosynthesis
Expected taxonomic range: Fabaceae
Expected taxonomic range: Fabaceae
References: PMID 17998137, 16814564

Summary:
The isoflavonoid glycosides in legumes have conserved patterns of glycosylations, the monosaccharides and dissacharides are usually β-glucopyranosides. Dissacharides among the isoflavonoid glucosides are known to occur less frequently. Nevertheless, unusual isoflavone glycosides are reported every year, for example the uncommon sugar β-apiofuranose has been found a s a monosaccharid invariably O-linked to C-4' of the isoflavone aglycone or as a terminal sugar of various disaccharids [Vietch07].

The biosynthesis of legume isoflavonoid glycosides is poorly understood. A few isoflavonoid-specific glucotransferases have been cloned providing some insight into the mechanism of isoflavonoid production in legumes. In Dalbergia cochinchinensis, an isoflavonoid β-glucosidase called dalcochinase had been isolated and cloned [PMID 17998137]. This enzyme hydrolyzes the rotenoid glycoside dalcochinin-8'-O-β-glucoside [PMID 16814564]. Dalcochinase has also been shown to carry out reverse hydrolysis of saccharides in the presence of excess sugars.
